Data on one enzyme class from the literature (BRENDA)

Substrates and products:
- 2'-(5''-triphosphoribosyl)-3'-dephospho-CoA + malonate decarboxylase apo-[acyl-carrier protein] -> malonate decarboxylase holo-[acyl-carrier protein] + diphosphate; Klebsiella pneumoniae [Hoenke 2000]
- 2'-(5''-triphosphoribosyl)-3'-dephospho-CoA + malonate decarboxylase apo-[acyl-carrier protein] -> malonate decarboxylase holo-[acyl-carrier protein] + diphosphate (MdcG forms a strong complex with the 2'-(5''-triphosphoribosyl)-3'-dephospho-CoA prosthetic group precursor. This complex is called MdcGi. Upon incubation of MdcGi with apo acyl carrier protein, holo acyl carrier protein is synthesized by forming the phosphodiester bond between the 2'-(5''-phosphoribosyl)-3'-dephospho-CoA prosthetic group and Ser25 of the protein. In absence of the prosthetic group precursor, MdcG catalyzes at a low rate the adenylylation of apo acyl carrier protein using ATP as substrate. The adenylyl ACP thus formed is an unphysiological side product and is not involved in the biosynthesis of holo ACP); Klebsiella pneumoniae [Hoenke 2000]

Variants:
- D134A (mutation abolishes the transfer of the prosthetic group to apo acyl carrier protein, but the binding of triphosphoribosyl-dephospho-CoA to MdcG is not affected); Klebsiella pneumoniae [Hoenke 2000]
- D134A/D136A (mutation abolishes the transfer of the prosthetic group to apo acyl carrier protein, but the binding of triphosphoribosyl-dephospho-CoA to MdcG is not affected); Klebsiella pneumoniae [Hoenke 2000]
- D136A (mutation abolishes the transfer of the prosthetic group to apo acyl carrier protein, but the binding of triphosphoribosyl-dephospho-CoA to MdcG is not affected); Klebsiella pneumoniae [Hoenke 2000]

Cloning:
- expression in Escherichia coli; Klebsiella pneumoniae [Hoenke 2000]

Enzyme: EC 2.7.7.66: malonate decarboxylase holo-[acyl-carrier protein] synthase.
MetaCyc pathways: malonate decarboxylase activation
Protein:
- Klebsiella pneumoniae [Hoenke 2000]
Names used:
- 2'-(5''-triphosphoribosyl)-3'-dephospho-CoA:apo ACP 2'-(5''-phosphoribosyl)-3'-dephospho-CoA transferase; Klebsiella pneumoniae [Hoenke 2000]
- MdcG; Klebsiella pneumoniae [Hoenke 2000]

References:
[Hoenke 2000] Hoenke, S.; Wild, M.R.; Dimroth, P. Biosynthesis of triphosphoribosyl-dephospho-coenzyme A, the precursor of the prosthetic group of malonate decarboxylase (2000), Biochemistry, 39, 13223-13232.